MNXR181612: alcohol dehydrogenase [NAD(P)+]

Reaction: H(+) (MNXM1) + NADPH (MNXM738702) + Palustradienal (MNXM7620) = NADP(+) (MNXM5) + isopimara-7,15-dienol (MNXM738434)
Mass and charge balanced.
Compounds:
- H(+) (MNXM1; mnx:PROTON), H, charge 1, SMILES [H+]
- NADPH (MNXM738702; chebi:57783), C21H26N7O17P3, charge -4, SMILES NC(=O)C1=CN([C@@H]2O[C@H](COP(=O)([O-])OP(=O)([O-])OC[C@H]3O[C@@H](N4C=NC5=C4N=CN=C5N)[C@H](OP(=O)([O-])[O-])[C@@H]3O)[C@@H](O)[C@H]2O)C=CC1
- Palustradienal (MNXM7620; chebi:81595), C20H30O, charge 0, SMILES CC(C)C1=CC2=C(CC1)[C@@]1(C)CCC[C@@](C)(C=O)[C@@H]1CC2
- NADP(+) (MNXM5; chebi:58349), C21H25N7O17P3, charge -3, SMILES NC(=O)C1=CC=C[N+]([C@@H]2O[C@H](COP(=O)([O-])OP(=O)([O-])OC[C@H]3O[C@@H](N4C=NC5=C4N=CN=C5N)[C@H](OP(=O)([O-])[O-])[C@@H]3O)[C@@H](O)[C@H]2O)=C1
- isopimara-7,15-dienol (MNXM738434; chebi:52484), C20H32O, charge 0, SMILES C=C[C@@]1(C)CC[C@H]2C(=CC[C@H]3[C@](C)(CO)CCC[C@]23C)C1
EC numbers: 1.1.1.71 (alcohol dehydrogenase [NAD(P)(+)])

The same reaction in each source database:
- ModelSEED rxn36286 (alcohol dehydrogenase [NAD(P)+]; ALCOHOL-DEHYDROGENASE-NADP+-RXN.c.metaexp.CPD-8716_CPD-8726_NADP_NADPH; alcohol dehydrogenase [NAD(P)]; alcohol:NAD(P)+ oxidoreductase; aldehyde reductase (NADPH/NADH); retinal reductase): NADP + Isopimaradienol = NADPH + H+ + Palustradienal
